Organism: Ectopseudomonas mendocina (strain ymp) (Pseudomonas mendocina)

Sub-pathway: acetyl-CoA from acetate
Step 1 of 2: Acetate kinase, gene ackA (Pmen_3644), UniProt A4XYH6, EC 2.7.2.1
  acetate + ATP = acetyl phosphate + ADP [RHEA:11352]
  Cofactors: Mg(2+), Mn(2+)
  Location: Cytoplasm
  Evidence for the pathway: by sequence model

Pathway: acetyl-CoA biosynthesis (metabolic intermediate biosynthesis) in Ectopseudomonas mendocina (strain ymp) (Pseudomonas mendocina).
